C5 isoprenoid biosynthesis, mevalonate pathway, archaea
KEGG module M00849
Class: Pathway modules > Biosynthesis of terpenoids and polyketides > Terpenoid backbone biosynthesis

## Reaction steps
1. Acetyl-CoA => Acetoacetyl-CoA. 2 Acetyl-CoA <=> CoA + Acetoacetyl-CoA (R00238, EC 2.3.1.16, 2.3.1.9); catalysed by acetyl-CoA C-acetyltransferase (ACAT, atoB, K00626). Genes: human ACAT1, ACAT2; budding yeast ERG10; Arabidopsis AACT1, ACAT2; E. coli atoB, yqeF.
2. Acetoacetyl-CoA + Acetyl-CoA => (S)-3-Hydroxy-3-methylglutaryl-CoA. (S)-3-Hydroxy-3-methylglutaryl-CoA + CoA <=> Acetyl-CoA + H2O + Acetoacetyl-CoA (R01978, EC 2.3.3.10); catalysed by hydroxymethylglutaryl-CoA synthase (HMGCS, K01641). Genes: human HMGCS1, HMGCS2; budding yeast ERG13; Arabidopsis HMGS.
3. (S)-3-Hydroxy-3-methylglutaryl-CoA => (R)-Mevalonate. (R)-Mevalonate + CoA + 2 NADP+ <=> (S)-3-Hydroxy-3-methylglutaryl-CoA + 2 NADPH + 2 H+ (R02082, EC 1.1.1.34); catalysed by hydroxymethylglutaryl-CoA reductase (NADPH) (HMGCR, K00021). Genes: human HMGCR; budding yeast HMG2, HMG1; Arabidopsis HMG1, HMG2. Alternatively: (R)-Mevalonate + CoA + 2 NAD+ <=> (S)-3-Hydroxy-3-methylglutaryl-CoA + 2 NADH + 2 H+ (R02081, EC 1.1.1.88); catalysed by hydroxymethylglutaryl-CoA reductase (mvaA, K00054).
4. (R)-Mevalonate => (R)-5-Phosphomevalonate. ATP + (R)-Mevalonate <=> ADP + (R)-5-Phosphomevalonate (R02245, EC 2.7.1.36); catalysed by mevalonate kinase (MVK, mvaK1, K00869). Genes: human MVK; budding yeast ERG12; Arabidopsis MK.
5. (R)-5-Phosphomevalonate => trans-Anhydromevalonate 5-phosphate. (R)-5-Phosphomevalonate <=> trans-Anhydromevalonate 5-phosphate + H2O (R12894, EC 4.2.1.182); catalysed by phosphomecalonate degydratase small subunit (acnX2, K09128), phosphomecalonate degydratase large subunit (acnX1, K25517).
6. trans-Anhydromevalonate 5-phosphate => Isopentenyl phosphate. trans-Anhydromevalonate 5-phosphate <=> Isopentenyl phosphate + CO2 (R12895, EC 4.1.1.126); catalysed by flavin prenyltransferase (ubiX, bsdB, K03186), anhydromevalonate phosphate decarboxylase (K25518). Genes: budding yeast PAD1; E. coli ubiX.
* Alternative to steps 5-6: (R)-5-Phosphomevalonate => Isopentenyl phosphate. (R)-5-Phosphomevalonate + ATP <=> Isopentenyl phosphate + ADP + Orthophosphate + CO2 (R10561, EC 4.1.1.99); catalysed by phosphomevalonate decarboxylase (pmd, K17942).
7. From the product of step 3: (R)-Mevalonate => (R)-Mevalonate 3-phosphate. (R)-Mevalonate + ATP <=> (R)-Mevalonate 3-phosphate + ADP (R10779, EC 2.7.1.185); catalysed by mevalonate-3-kinase (K18689).
8. (R)-Mevalonate 3-phosphate => (R)-Mevalonate 3,5-bisphosphate. (R)-Mevalonate 3-phosphate + ATP <=> (R)-Mevalonate 3,5-bisphosphate + ADP (R10780, EC 2.7.1.186); catalysed by mevalonate-3-phosphate-5-kinase (K18690).
9. (R)-Mevalonate 3,5-bisphosphate => Isopentenyl phosphate. (R)-Mevalonate 3,5-bisphosphate <=> Isopentenyl phosphate + CO2 + Orthophosphate (R10781, EC 4.1.1.110); catalysed by bisphosphomevalonate decarboxylase (K22813).
10. Isopentenyl phosphate => Isopentenyl diphosphate. ATP + Isopentenyl phosphate <=> ADP + Isopentenyl diphosphate (R10093, EC 2.7.4.26); catalysed by isopentenyl phosphate kinase (ipk, K06981). Genes: Arabidopsis AT1G26640.
11. Isopentenyl diphosphate => Dimethylallyl diphosphate. Isopentenyl diphosphate <=> Dimethylallyl diphosphate (R01123, EC 5.3.3.2); catalysed by isopentenyl-diphosphate Delta-isomerase (idi, IDI, K01823). Genes: human IDI1, IDI2; budding yeast IDI1; Arabidopsis IPP2, IPP1; E. coli idi.

## Required orthologs, block by block
1. acetyl-CoA C-acetyltransferase (ACAT, atoB, K00626)
2. hydroxymethylglutaryl-CoA synthase (HMGCS, K01641)
3. hydroxymethylglutaryl-CoA reductase (NADPH) (HMGCR, K00021) or hydroxymethylglutaryl-CoA reductase (mvaA, K00054)
4. [mevalonate kinase (MVK, mvaK1, K00869), then [phosphomevalonate decarboxylase (pmd, K17942) or [[complex of phosphomecalonate degydratase large subunit (acnX1, K25517) + phosphomecalonate degydratase small subunit (acnX2, K09128)], then [complex of anhydromevalonate phosphate decarboxylase (K25518) + flavin prenyltransferase (ubiX, bsdB, K03186)]]]] or [mevalonate-3-kinase (K18689), then mevalonate-3-phosphate-5-kinase (K18690), then bisphosphomevalonate decarboxylase (K22813)]
5. isopentenyl phosphate kinase (ipk, K06981)
6. isopentenyl-diphosphate Delta-isomerase (idi, IDI, K01823)

## Logical definition
K00626 K01641 (K00021,K00054) ((K00869 (K17942,((K25517+K09128) (K25518+K03186)))),(K18689 K18690 K22813)) K06981 K01823

## Organisms with the complete set
* 380 genomes: Archaea 369, Other 11
* Including Methanocaldococcus jannaschii, Methanocaldococcus fervens, Methanocaldococcus vulcanius, Methanocaldococcus sp. FS406-22, Methanocaldococcus infernus, Methanocaldococcus bathoardescens

## Pathways
* Terpenoid backbone biosynthesis (map00900)
* Metabolic pathways (map01100)
* Biosynthesis of secondary metabolites (map01110)

## References
* Vinokur JM et al. An Adaptation To Life In Acid Through A Novel Mevalonate Pathway. Sci Rep 6:39737 (2016) doi:10.1038/srep39737
* Vinokur JM et al. Evidence of a novel mevalonate pathway in archaea. Biochemistry 53:4161-8 (2014) doi:10.1021/bi500566q
* Vannice JC et al. Identification in Haloferax volcanii of phosphomevalonate decarboxylase and isopentenyl phosphate kinase as catalysts of the terminal enzyme reactions in an  archaeal alternate mevalonate pathway. J Bacteriol 196:1055-63 (2014) doi:10.1128/JB.01230-13
* Grochowski LL et al. Methanocaldococcus jannaschii uses a modified mevalonate pathway for biosynthesis of isopentenyl diphosphate. J Bacteriol 188:3192-8 (2006) doi:10.1128/JB.188.9.3192-3198.2006
* Hayakawa H et al. Modified mevalonate pathway of the archaeon Aeropyrum pernix proceeds via trans-anhydromevalonate 5-phosphate. Proc Natl Acad Sci U S A 115:10034-10039 (2018) doi:10.1073/pnas.1809154115
